Cuproptosis: lipoylated TCA cycle proteins-mediated novel cell death pathway
Cuproptosis: lipoylated TCA cycle proteins-mediated novel cell death pathway. Su-Ran Li, et al. Signal Transduct Target Ther. 2022;7:158. PMC9106713, F1

Schematic illustration of cuproptosis mechanism. The effect of intercellular copper concentration on cell activity shows that cells maintain highly bioactive only within a suitable range of extremely narrow copper ion concentrations (a). Elesclomol, a copper ionophore, shuttles copper into the cells. FDX1 encodes a reductase to reduce Cu2+ to Cu+ and is a direct target of elesclomol. DLAT, a protein target of lipoylation, involves with mediating carbon entry to the TCA cycle. DLAT lipoylation was promoted by FDX1, and Cu+ enhanced lipoylated protein aggregation and iron-sulfur cluster protein reduction, which triggered proteotoxic stress and cell death (b).

Possible Homo sapiens genes, matched automatically to the figure's text: DLAT, FDX1, ATP7B, FES, SLC31A1
